# LOX3 (Lipoxygenase 3, chloroplastic, Q9LNR3), Arabidopsis thaliana

Lipid metabolism enzyme curated in SwissLipids (SLP:000001766). Curated reactions: 1.

1. 1 (9Z,12Z,15Z)-octadecatrienoate + 1 O2 => 1 (13S)-hydroperoxy-(9Z,11E,15Z)-octadecatrienoate (RHEA:34496)